Pathway figure: Metabolic pathways associated with the quality of highland barley wine
Paper: Analysis of antioxidant capacity and wine quality characteristics of fermented colored highland barley based on metabolomics. Mengru Han, et al. Food Chem X. 2025 Aug;30(NA). PMC12410008, F6

Caption: Metabolic pathways associated with the quality of highland barley wine. The corresponding red-yellow-green heat map represents relative changes in metabolite abundance. (For interpretation of the references to color in this figure legend, the reader is referred to the web version of this article.)
